EC 4.2.3.47: beta-farnesene synthase

Other names: farnesene synthase; TPS10
Class: Lyases (EC 4.-.-.-) > Carbon-oxygen lyases (EC 4.2.-.-) > Acting on phosphates (EC 4.2.3.-)
Reaction catalysed:
- (2E,6E)-farnesyl diphosphate = (E)-beta-farnesene + diphosphate
Rhea reactions: (2E,6E)-farnesyl diphosphate = (E)-beta-farnesene + diphosphate (RHEA:27425)
Cofactors recorded on its proteins: Mg(2+) (25), Mn(2+) (19), Co(2+) (6), Zn(2+) (5), Ca(2+) (1), heme (1)
Pathways recorded on its proteins:
- Secondary metabolite biosynthesis; terpenoid biosynthesis (18)
- Hormone biosynthesis (5)
- Plant hormone biosynthesis; gibberellin biosynthesis (1)

Swiss-Prot proteins (31 in 23 organisms):
- Arabidopsis thaliana (Mouse-ear cress): BS (Q4KSH9)
- Artemisia annua (Sweet wormwood): CASC125 (Q9FXY7)
- Botrytis cinerea (Noble rot fungus) (Botryotinia fuckeliana): aba3 (Q14RS2)
- Botrytis cinerea (strain B05.10) (Noble rot fungus) (Botryotinia fuckeliana): aba3 (A0A384JQC9)
- Citrus junos (Yuzu) (Citrus ichangensis x Citrus reticulata var. austera): Q94JS8
- Coffea arabica (Arabian coffee): TPS1 (A0A6P6W6H5)
- Dictyostelium discoideum (Social amoeba): TPS5 (Q54TW4), TPS9 (Q54YE2)
- Dictyostelium purpureum (Slime mold): TPS11 (A0A385AJN0), TPS2 (F0ZL92), TPS6 (F0ZDD0)
- Hedychium coronarium (White butterfly ginger-lily): TPS8 (U5PZT6)
- Leptosphaeria maculans (strain JN3 / isolate v23.1.3 / race Av1-4-5-6-7-8) (Blackleg fungus) (Phoma lingam): abl3 (E5A7E2)
- Mentha piperita (Peppermint) (Mentha aquatica x Mentha spicata): O48935
- Metarhizium brunneum (strain ARSEF 3297): MBR_03882 (A0A0B4G504)
- Psilocybe cubensis (Psychedelic mushroom) (Stropharia cubensis): cubC (A0A8H7XP09)
- Pyricularia oryzae (strain Y34) (Rice blast fungus) (Magnaporthe oryzae): ABA3 (L7IKV1)
- Rutstroemia sp. (strain NJR-2017a WRK4): ABA3 (P0DY63)
- Solanum habrochaites (Wild tomato) (Lycopersicon hirsutum): TPS17 (G8H5N0), TPS14a (G8H5M9), TPS14b (G8H5N1)
- Solanum lycopersicum (Tomato) (Lycopersicon esculentum): TPS17 (G5CV52)
- Streptomyces coelicolor (strain ATCC BAA-471 / A3(2) / M145): SCO5223 (Q9K498)
- Zea diploperennis (Diploperennial teosinte): C7E5V9
- Zea mays (Maize): TPS1 (Q84ZW8), TPS10 (Q2NM15), TPS4 (Q6JD73), TPS5A (Q6JD70)
- Zea mays subsp. huehuetenangensis (San Antonio Huista teosinte): C7E5V8
- Zea mays subsp. mexicana (Mexican teosinte): C7E5V7
- Zea perennis (Perennial teosinte) (Euchlaena perennis): C7E5W0
